MNXR170116: reaction in the MetaNetX namespace

Reaction: AH2 (MNXM1105763) + 2-(5Z,8Z,11Z,14Z)-eicosatetraenoyl-sn-glycero-3-phosphocholine (MNXM1369680) + O2 (MNXM735438) = A (MNXM35) + 2-[(11R)-hydroxy-(5Z,8Z,12E,14Z)-eicosatetraenoyl]-sn-glycero-3-phosphocholine (MNXM745321) + H2O (WATER)
Not balanced or not checked.
Compounds:
- AH2 (MNXM1105763; chebi:17499), H4*, charge 0, SMILES [H][*]([H])([H])[H]
- 2-(5Z,8Z,11Z,14Z)-eicosatetraenoyl-sn-glycero-3-phosphocholine (MNXM1369680; chebi:76079), C28H50NO7P, charge 0, SMILES CCCCC/C=C\C/C=C\C/C=C\C/C=C\CCCC(=O)O[C@H](CO)COP(=O)([O-])OCC[N+](C)(C)C
- O2 (MNXM735438; chebi:15379), O2, charge 0, SMILES O=O
- A (MNXM35; chebi:13193), H4*, charge 0, SMILES [H][*]([H])([H])[H]
- 2-[(11R)-hydroxy-(5Z,8Z,12E,14Z)-eicosatetraenoyl]-sn-glycero-3-phosphocholine (MNXM745321; chebi:137582), C28H50NO8P, charge 0, SMILES CCCCC/C=C\C=C\[C@H](O)C/C=C\C/C=C\CCCC(=O)O[C@H](CO)COP(=O)([O-])OCC[N+](C)(C)C
- H2O (WATER; mnx:WATER), H2O, charge 0, SMILES [H]O[H]

The same reaction in each source database:
- Rhea 53676: 2-(5Z,8Z,11Z,14Z)-eicosatetraenoyl-sn-glycero-3-phosphocholine + AH2 + O2 = 2-[(11R)-hydroxy-(5Z,8Z,12E,14Z)-eicosatetraenoyl]-sn-glycero-3-phosphocholine + A + H2O
